SynGO synapse annotation of Dip2a
Organism: Mus musculus
Type: Gene Ontology causal activity model
Rationale: DIP2A is involved in acetylated coenzyme A (Ac-CoA) synthesis and is primarily expressed in the brain regions with abundant pyramidal neurons. Figure 1C: Western blots of isolated synaptosome fractions from murine brain detected the expression of DIP2A in PSD fraction (PSD marker: PSD95) Figure 1D: Immunostaining of cultured neurons with an antibody against DIP2A (produced by the authors) showed localization of DIP2A at dendritic shafts and spines at DIV18 as well as partial colocalization with PSD95. Figure S3B: Western blot demonstrating the specificity of the antibody against DIP2A in the Dip2a KO mice. Experimental description: Dip2a KO mice were generated using CRISPR/Cas9 technology and backcrossed with C57BL/6 over 9 generations. Heterozygous Dip2a KO mice were crossed for producing offspring. Littermate mice of WT and KO genotypes were allocated randomly for experiments. Primary cortical neurons were isolated from P0 pups. antibody; "In the present study, we generated an antibody against DIP2A (anti-DIP2A, S1A Fig) and confirmed its expression in the brain from the embryonic to the adult stage (S1B and S1C Fig)."

Annotated activities:
1. activity of Dip2a [cell fractionation, cell-based assay, immunodetection assay, microscopy, qualitative western immunoblotting: PMID 31600191]
   occurs in: postsynapse (part of glutamatergic synapse (part of cerebral cortex)) [PMID 31600191]

Gene products: Dip2a